Monogalactosyldiacylglycerol (1-(9Z)-octadecenoyl,2-(4Z,7Z,10Z,13Z)-hexadecatetraenoyl, 18:1(9Z)/16:4(4Z,7Z,10Z,13Z)) (cpd30375) in ModelSEED biochemistry

Formed in:
- 4 NADPH + O2 + Oxidizedferredoxin + Monogalactosyldiacylglycerol (1-(9Z)-octadecenoyl,2-(7Z,10Z,13Z)-hexadecatrienoyl, 18:1(9Z)/16:3(7Z,10Z,13Z)) <=> 2 H2O + 4 NADP + Reducedferredoxin + Monogalactosyldiacylglycerol (1-(9Z)-octadecenoyl,2-(4Z,7Z,10Z,13Z)-hexadecatetraenoyl, 18:1(9Z)/16:4(4Z,7Z,10Z,13Z)) (rxn34968)
Consumed in:
- 4 NADPH + O2 + Oxidizedferredoxin + Monogalactosyldiacylglycerol (1-(9Z)-octadecenoyl,2-(4Z,7Z,10Z,13Z)-hexadecatetraenoyl, 18:1(9Z)/16:4(4Z,7Z,10Z,13Z)) <=> 2 H2O + 4 NADP + Reducedferredoxin + Monogalactosyldiacylglycerol (1-(9Z,12Z)-octadecadienoyl,2-(4Z,7Z,10Z,13Z)-hexadecatetraenoyl, 18:2(9Z,12Z)/16:4(4Z,7Z,10Z,13Z)) (rxn34994)